# PdxW regulon

Organism: Streptomyces griseus subsp. griseus NBRC 13350
Source: RegPrecise 3
Regulator type: Transcription factor
Size: 2 genes in 2 operons
Method: comparative genomics reconstruction; positions are relative to the first gene's start codon

Regulated operons:
Operon pdxW
  Sites: ATTGCACTAGTGCATA at -25 (score 5.2); TTTGTGCTAGGAGAGT at -3 (score 4.6)
  pdxW (SGR_6172): Predicted transcriptional regulator of pyridoxine metabolism, GntR/MocR family
Operon pdxO
  Sites: ACTCTCCTAGCACAAA at -49 (score 4.6); TATGCACTAGTGCAAT at -27 (score 5.2)
  pdxO (SGR_6171): Pyridoxamine 5'-phosphate oxidase-related, FMN-binding

Biological process: Pyridoxine/pyridoxal homeostasis
Regulator family: GntR/MocR
Regulator locus tag: SGR_6172
Regulog: PdxW - Streptomycetaceae
